salsolinol synthase
Rhea reaction RHEA:74851

Enzyme classification: EC 3.5.99.12, salsolinol synthase
Equation: dopamine + acetaldehyde = (R)-salsolinol + H2O
Left side:
- dopamine [dopaminium(1+)]: CHEBI:59905; formula C8H12NO2, charge 1; SMILES [NH3+]CCc1ccc(O)c(O)c1
- acetaldehyde: CHEBI:15343; formula C2H4O, charge 0; SMILES CC=O
Right side:
- (R)-salsolinol [(R)-salsolinol(1+)]: CHEBI:194082; formula C10H14NO2, charge 1; SMILES C[C@H]1[NH2+]CCc2cc(O)c(O)cc21
- H2O [water]: CHEBI:15377; formula H2O, charge 0; SMILES O
Reaction SMILES (left to right): [NH3+]CCC1=CC=C(O)C(O)=C1.[H]C(C)=O>>C[C@H]1[NH2+]CCC2=C1C=C(O)C(O)=C2.[H]O[H]
Status: approved, chemically balanced.
Cross-references: MetaCyc RXN-24212

Enzymes curated in Swiss-Prot (1 proteins, 1 organisms):
- Rattus norvegicus (Rat): Ubcl1, Salsolinol synthase (A0A8I6A1Y5; physiological direction left-to-right; experimental; PMID:29602279)

Literature: PMID:11128601, PMID:8843103, PMID:35364659, PMID:29602279
